Organism: Escherichia coli O9:H4 (strain HS)

Sub-pathway: 1-deoxy-D-xylulose 5-phosphate from D-glyceraldehyde 3-phosphate and pyruvate
Step 1 of 1: 1-deoxy-D-xylulose-5-phosphate synthase, gene dxs (EcHS_A0491), UniProt A7ZX72, EC 2.2.1.7
  D-glyceraldehyde 3-phosphate + pyruvate + H(+) = 1-deoxy-D-xylulose 5-phosphate + CO2 [RHEA:12605]
  Cofactors: Mg(2+), thiamine diphosphate
  Evidence for the pathway: by sequence model

Pathway: 1-deoxy-D-xylulose 5-phosphate biosynthesis (metabolic intermediate biosynthesis) in Escherichia coli O9:H4 (strain HS).
